Pathway: adenosylcobalamin biosynthesis
Organism: Synechococcus sp. (strain CC9311)

Class: Cofactor biosynthesis

Member: Cobyric acid synthase, gene cobQ (sync_0893), UniProt Q0IBR6
  Function: Catalyzes amidations at positions B, D, E, and G on adenosylcobyrinic A,C-diamide. NH(2) groups are provided by glutamine, and one molecule of ATP is hydrogenolyzed for each amidation.
  Evidence for the pathway: by sequence model
